CA13
Organism: Homo sapiens

Complexes listed under this subunit:
- CA13 x2 [PDB; PDB:5lln, PDB:5ohh, PDB:4qiz, PDB:6g5u, PDB:3czv, PDB:5e2n, PDB:5lla, PDB:5ogj]